A compound

## Properties
- Formula: C14H27OSR

## Reactions
- this compound + NAD+ <=> trans-Tetradec-2-enoyl-[acp] + NADH + H+ (R04966, EC 1.3.1.9, 2.3.1.-)
- this compound + NADP+ <=> trans-Tetradec-2-enoyl-[acp] + NADPH + H+ (R04967, EC 1.3.1.10, 1.3.1.104)
- this compound + Malonyl-[acyl-carrier protein] <=> 3-Oxohexadecanoyl-[acp] + CO2 + Acyl-carrier protein (R04968, EC 2.3.1.179, 2.3.1.41)
- this compound + Lauroyl-KDO2-lipid IV(A) <=> KDO2-lipid A + Acyl-carrier protein (R05075, EC 2.3.1.243)
- this compound + H2O <=> Acyl-carrier protein + Tetradecanoic acid (R08159, EC 3.1.2.14)
- this compound + Stearoyl-KDO2-lipid IVA <=> H. pylori KDO2-lipid A + Acyl-carrier protein (R12194, EC 2.3.1.-)
- this compound + (9Z)-Hexadec-9-enoyl-KDO2-lipid IV(A) <=> Palmitoleoyl-myristoyl-KDO2-lipid A + Acyl-carrier protein (R12197, EC 2.3.1.243)

## Pathways
- Fatty acid biosynthesis (map00061)
- Lipopolysaccharide biosynthesis (map00540)
- Metabolic pathways (map01100)
- Fatty acid metabolism (map01212)

## Modules
- Fatty acid biosynthesis, elongation (M00083)

## Classification
- Lipids > FA  Fatty acyls > FA07 Fatty esters > FA0706 Fatty acyl ACPs

The compound described above: Tetradecanoyl-[acp]
KEGG compound C05761
Also called: Tetradecanoyl-[acyl-carrier protein]; Myristoyl-[acyl-carrier protein]

## Comment
- Generic compound in reaction hierarchy

## Cross-references
- PubChem: 8056
- ChEBI: 50651
